# NikR regulon

Organism: Dechloromonas aromatica RCB
Source: RegPrecise 3
Regulator type: Transcription factor
Regulation mode: repressor
Size: 2 genes in 1 operons
Method: comparative genomics reconstruction; positions are relative to the first gene's start codon

Regulated operons:
Operon hoxN-omp_Ni
  Site: GTATGAA-(13)-TTCATAC at -35 (score 7.4)
  hoxN (Daro_3945): high-affinity nickel-transporter, NiCoT family
  omp_Ni (Daro_3944): Predicted outer membrane nickel transporter, TonB-dependent family

Biological process: Nickel homeostasis
Effector: Nickel ion, (Ni2+)
Regulator family: NikR
Regulator locus tag: Daro_3947
Regulog: NikR - Various betaproteobacteria
